Pathway figure: Cellular Regulatory Pathways of PANoptosis
Paper: Targeting cell death: a promising approach for colorectal cancer therapy. Chengfeng Xiao, et al. Cancer Cell Int. 2026;26(NA). PMC13202956, F2
Candidate Homo sapiens genes, from OCR of the figure and alias matching: RIPK3, FADD, ZBP1, RIPK1, AIM2, NLRP3, CASP8, CASP1, CASP6, NLRP12, CASP3, MLKL

Caption: Cellular Regulatory Pathways of PANoptosis. The regulatory pathways of PANoptosis mediated by different PANoptosomes, including ZBP1-PANoptosomes, RIPK1-PANoptosomes, AIM2-PANoptosomes and NLRP12- PANoptosomes
